Prostaglandins F
Homo sapiens, Comparative Toxicogenomics Database, MeSH D011460

Interactions in context:
- GHRL protein results in increased secretion of Prostaglandins F (PMID 18703674)
